MAEL (Homo sapiens): relations recorded in Comparative Toxicogenomics Database
This database curates links between chemicals and genes. Its gene-to-gene pairs are inferred by rule, often only because both genes are linked to the same chemical, so the cited papers may not show a direct effect.

MAEL has its expression controlled by NOG [PMID 27188386].
MAEL is affected by (-)-epigallocatechin 3-gallate [PMID 31195006]; 5-aza-2'-deoxycytidine [PMID 21856257]; Arsenic [PMID 25304211]; CGP 52608 [PMID 28238834]; benzo[a]pyrene [PMID 27901495]; caffeine [PMID 31195006]; coumarin [PMID 35688186]; dorsomorphin [PMID 27188386]; fonofos [PMID 22847954]; formaldehyde [PMID 23649840]; fulvestrant [PMID 31601247]; methyl methanesulfonate [PMID 23649840]; parathion [PMID 22847954]; sodium arsenite [PMID 29301061]; sunitinib [PMID 31533062]; terbufos [PMID 22847954]; valproic acid [PMID 25979313, 26272509, 27188386, 28001369].
MAEL is in a complex with RORA.